Organism: Homo sapiens
Source: PhosphoSitePlus regulatory sites

Modified sites with a known effect (1):
- S447 phosphorylation: LIANKRQsYDISIVA | function: molecular association, regulation | process: transcription, induced; signaling pathway regulation | protein binding: ER-alpha (induced) | PMID 20360387

Protein: CARM1 (coactivator associated arginine methyltransferase 1)
Protein type: EC 2.1.1.125; METHYLTRANSFERASE; Methyltransferase; Methyltransferase, protein arginine; Nuclear receptor co-regulator
UniProt: Q86X55
